Curated chemical-gene interactions, Comparative Toxicogenomics Database
Organism: Bombyx mori

Interactions in context:
- GSTT1 protein affects the metabolism of [Dinitrochlorobenzene co-treated with the compound] (PMID 15950511)

Effects on cell and tissue processes:
- [Sodium Fluoride results in increased detection of oxidative stress] which results in decreased abundance of the compound (PMID 36174832)

Compound: Glutathione (MeSH D005978)
